diterpene phytoalexins precursors biosynthesis (MetaCyc pathway; reactions matched in BKMS-react)

- copalyl diphosphate synthase (EC 5.5.1.12); ent-copalyl diphosphate synthase (EC 5.5.1.13) [Arabidopsis thaliana GA1]; syn-copalyl-diphosphate synthase (EC 5.5.1.14): geranylgeranyl diphosphate = (+)-copalyl diphosphate
   note: subsequently R05092; natural substrates
   ids: KEGG R02068,R06298,R06312; MetaCyc 5.5.1.13-RXN,RXN-4861,RXN-8528; BRENDA BR40507,BR44349,BS386478
- ent-cassa-12,15-diene synthase (EC 4.2.3.28): ent-copalyl diphosphate = ent-cassa-12,15-diene + diphosphate
   note: natural substrates
   ids: KEGG R09119; MetaCyc RXN-4881; BRENDA BR48888
- ent-kaurene synthase (EC 4.2.3.19) [Arabidopsis thaliana GA2]; ent-sandaracopimaradiene synthase (EC 4.2.3.29): ent-copalyl diphosphate = ent-sandaracopimara-8(14),15-diene + diphosphate
   note: natural substrates
   ids: KEGG R09120; MetaCyc RXN-4884; BRENDA BR48889
- ent-pimara-8(14),15-diene synthase (EC 4.2.3.30): ent-copalyl diphosphate = ent-pimara-8(14),15-diene + diphosphate
   note: natural substrates
   ids: KEGG R09121; MetaCyc RXN-7788; BRENDA BR48890
- stemar-13-ene synthase (EC 4.2.3.33): 9alpha-copalyl diphosphate = stemar-13-ene + diphosphate
   note: natural substrates
   ids: KEGG R09115; MetaCyc RXN-4882; BRENDA BR48893
- stemar-13-ene synthase (EC 4.2.3.33); stemod-13(17)-ene synthase (EC 4.2.3.34): 9alpha-copalyl diphosphate = stemod-13(17)-ene + diphosphate
   note: natural substrates
   ids: KEGG R09116; MetaCyc RXN-9291; BRENDA BR48894,BS444188
- syn-pimara-7,15-diene synthase (EC 4.2.3.35): 9alpha-copalyl diphosphate = 9beta-pimara-7,15-diene + diphosphate
   note: natural substrates
   ids: KEGG R09117; MetaCyc RXN-4883; BRENDA BR48895,BS444409
- 9beta-pimara-7,15-diene oxidase (EC 1.14.14.111): 9beta-stemod-13(17)-ene + reduced [NADPH-hemoprotein reductase] + dioxygen = 9beta-stemod-13(17)-en-19-oate + oxidized [NADPH-hemoprotein reductase] + H2O
   note: natural substrates, generic, protein
   ids: MetaCyc RXN-15437
- no enzyme assigned: 9beta-stemod-13(17)-ene + reduced [NADPH-hemoprotein reductase] + dioxygen = 9beta-stemod-13(17)-en-19-ol + oxidized [NADPH-hemoprotein reductase] + H2O
   note: natural substrates, generic, protein
   ids: MetaCyc RXN-15438
- no enzyme assigned: 9beta-stemod-13(17)-en-19-ol + reduced [NADPH-hemoprotein reductase] + dioxygen = 9beta-stemod-13(17)-en-19-al + oxidized [NADPH-hemoprotein reductase] + H2O
   note: natural substrates, generic, protein
   ids: MetaCyc RXN-15439
- no enzyme assigned: 9beta-stemod-13(17)-en-19-al + reduced [NADPH-hemoprotein reductase] + dioxygen = 9beta-stemod-13(17)-en-19-oate + oxidized [NADPH-hemoprotein reductase] + H2O
   note: natural substrates, generic, protein
   ids: MetaCyc RXN-15440
Gene names in square brackets are Swiss-Prot proteins with that EC number.